Organisms with evidence: Thauera aromatica, Aromatoleum evansii, Allostigmatella aurantiaca Sg a15, Pseudomonas aeruginosa PAO1, Pseudomonas aeruginosa PA14
Source: MetaCyc
The source copy stores no step order; order and directions below are inferred from shared metabolites.

Reaction steps:
1. anthranilate + coenzyme A + ATP => anthraniloyl-CoA + AMP + diphosphate (EC 6.2.1.32)
   enzyme: aminobenzoate-CoA ligase, gene not recorded (protein anaerobic aminobenzoate-CoA ligase)
   enzyme: 2-aminobenzoate-CoA ligase [Thauera aromatica], encoded by bcla (Q8GQN9)
   enzyme: aminobenzoate-CoA ligase [Azoarcus evansii], encoded by bzda (Q8VUF1)
   enzyme: 2-aminobenzoate-CoA ligase [Azoarcus evansii], encoded by abmG1 (Q93FC0), abmG2 (Q93FB2)
   enzyme: anthranilate-CoA ligase [Allostigmatella aurantiaca Sg a15], encoded by auaEII (F3Y661); cofactors: Mg2+
   enzyme: anthranilate-CoA ligase, encoded by rauF (S6BVH5)
   enzyme: anthranilate-coenzyme A ligase [Pseudomonas aeruginosa], encoded by pqsA (PA0996)
2. anthraniloyl-CoA + a [PqsD protein]-L-cysteine => a [PqsD protein]-S-anthraniloyl-L-cysteine + coenzyme A
   enzyme: anthraniloyl-CoA malonyltransferase [Pseudomonas aeruginosa], encoded by pqsD (PA0999)
   follows step 3
3. a [PqsD protein]-S-anthraniloyl-L-cysteine + malonyl-CoA + H+ => (2-aminobenzoyl)acetyl-CoA + CO2 + a [PqsD protein]-L-cysteine
   enzyme: anthraniloyl-CoA malonyltransferase [Pseudomonas aeruginosa], encoded by pqsD (PA0999)
4. (2-aminobenzoyl)acetyl-CoA + H2O => (2-aminobenzoyl)acetate + coenzyme A + H+ (EC 3.1.2.32)
   enzyme: 2-aminobenzoylacetyl-CoA thioesterase [Pseudomonas aeruginosa], encoded by pqsE (PA1000)
5. octanoyl-CoA + a [PqsC protein]-L-cysteine => a [PqsC protein]-S-octanoyl-L-cysteine + coenzyme A
   enzyme: 2-aminobenzoyloctanoate synthase [Pseudomonas aeruginosa], encoded by pqsB (PA0997), pqsC (PA0998)
   follows step 6
6. (2-aminobenzoyl)acetate + a [PqsC protein]-S-octanoyl-L-cysteine + H+ => 1-(2-aminophenyl)decane-1,3-dione + a [PqsC protein]-L-cysteine + CO2
   enzyme: 2-aminobenzoyloctanoate synthase [Pseudomonas aeruginosa], encoded by pqsB (PA0997), pqsC (PA0998)
   follows step 4
7. 1-(2-aminophenyl)decane-1,3-dione => 2-heptyl-4-quinolone + H2O
   enzyme: 2-aminobenzoyloctanoate synthase [Pseudomonas aeruginosa], encoded by pqsB (PA0997), pqsC (PA0998)
8. 2-heptyl-4-quinolone + NADH + oxygen + H+ => 2-heptyl-3-hydroxy-4-quinolone + NAD+ + H2O (EC 1.14.13.182)
   enzyme: 2-heptyl-3-hydroxy-4(1H)-quinolone synthase [Pseudomonas aeruginosa], encoded by pqsH (PA2587)

Genes (12): bcla, bzda, abmG1, auaEII, abmG2, rauF, pqsA, pqsD, pqsE, pqsB, pqsC, pqsH

The pathway described above is: 2-heptyl-3-hydroxy-4(1H)-quinolone biosynthesis

Identifier: PWY-6660
Synonyms: 2-heptyl-3-hydroxy-4(1H)-quinolone biosynthesis,2-heptyl-3,4-dihydroxyquinoline biosynthesis; Pseudomonas quinolone signal biosynthesis; PQS biosynthesis
Pathway class: Secondary Metabolite Biosynthesis
Part of: superpathway of quinolone and alkylquinolone biosynthesis
Expected taxonomic range: Bacteria
Key reactions: 2-heptyl-3-hydroxy-4(1H)-quinolone synthase
